(S)-20-Hydroxypregn-4-en-3-one (cpd02462) in ModelSEED biochemistry

formula C21H32O2, charge 0, mass 316.0; SMILES C[C@H](O)[C@H]1CC[C@H]2[C@@H]3CC=C4CC(=O)CC[C@]4(C)[C@H]3CC[C@]12C; InChIKey IYSPOGZRUUAITO-RXRZZTMXSA-N

Synonyms: (20S)-20-hydroxypregn-4-en-3-one; (20S)-hydroxypregn-4-en-3-one; 20alpha-Hydroxy-4-pregnen-3-one; 20alpha-Hydroxypregn-4-en-3-one; 20alpha-Hydroxyprogesterone; 20alpha-dihydroprogesterone; 20alpha-hydroxy-4-pregnen-3-one; 20alpha-hydroxypregn-4-en-3-one

KEGG C03965, C04042; MetaCyc CPD-23966; ChEBI 28453

Consumed in:
- NAD + (S)-20-Hydroxypregn-4-en-3-one <=> NADH + H+ + Progesterone (rxn39328)
- NADP + (S)-20-Hydroxypregn-4-en-3-one <=> NADPH + H+ + Progesterone (rxn39329)
- (S)-20-Hydroxypregn-4-en-3-one + NAD-P-OR-NOP <=> H+ + Progesterone + NADH-P-OR-NOP (rxn59905)